Pathway figure: Kinase alterations and signaling pathways dysregulated in Ph-like ALL
Paper: How advanced are we in targeting novel subtypes of ALL?. Charles G. Mullighan. Best Pract Res Clin Haematol. ;32(4):101095-101095. PMC6927537, F2
Candidate Homo sapiens genes, from OCR of the figure and alias matching: EPO, FLT3, JAK2, JAK3, NRAS, IL2RB, POR, CRLF2, INS, JAK1, KRAS, CSF1R, LYN, FGFR1, TYK2, ABL1, ABL2, PDGFRA, PDGFRB, NTRK3, MTOR, CRKL, ZMYM2, ETV6
Candidate Mus musculus genes, from OCR of the figure and alias matching: Epo, Flt3, Jak2, Jak3, Nras, Il2rb, Por, Crlf2, Jak1, Kras, Csf1r, Lyn, Fgfr1, Tyk2, Abl1, Abl2, Pdgfra, Pdgfrb, Ntrk3, ras, Mtor, Crkl, Apk, Zmym2, Etv6

Caption: Kinase alterations and signaling pathways dysregulated in Ph-like ALL. The majority of kinase and cytokine receptor alterations converge on two pathways that activate JAK-family member signaling or ABL-signaling. Alterations that activate JAK-STAT signaling can be targeted with JAK and PI3K inhibitors. ABL-class alterations can be targeted with ABL-inhibitors such as dasatinib. Other kinase alterations and those that activate Ras signaling can be targeted with specific inhibitors including those that inactivate TRK, FLT3, FGFR1, and MEK for the MAPK pathway.
